Organism: Homo sapiens

Regulation collected from pathway and interaction resources:
- MAGEL2 (MAGE-like protein 2) activates [this gene product] [SIGNOR; PMID 23452853]
- TRIM27 (Zinc finger protein RFP) activates [this gene product] [SIGNOR; PMID 23452853]
- Ubiquitination at Lys220 by TRIM27 [SIGNOR; PMID 23452853]
- Binding partners, no direction known: BECN1 [HINT, Lit-BM-17; PMID 23974797, 24980959]; EXOC8 [HINT, HuRI, Lit-BM-17; PMID 24344185]; HGS [BioGRID, HuRI; PMID 29891722]

Intercellular roles and location: intracellular

Target: WASHC1
Identifier: A8K0Z3
Protein name: WASH complex subunit 1